multiple organisms: enzymatic reactions outside pathways, EC 2.3 (part 1 of 3)

Source: MetaCyc

Reactions (part 1 of 3):
- palmitoyl-CoA + L-carnitine <=> O-palmitoyl-L-carnitine + coenzyme A (EC 2.3.1.21; CARNITINE-O-PALMITOYLTRANSFERASE-RXN)
   enzyme: carnitine O-palmitoyltransferase [Homo sapiens], encoded by CPT1C (Q8TCG5), CPT1A (P50416)
   enzyme: carnitine palmitoyltransferase [Homo sapiens], encoded by CPT1B (Q92523)
   enzyme: carnitine O-palmitoyltransferase [Homo sapiens], encoded by CPT2 (P23786); located in mitochondrion, mitochondrial inner membrane
- acetyl-CoA + a 2-arylethylamine <=> coenzyme A + an N-acetyl-2-arylethylamine + H+ (EC 2.3.1.87; ARALKYLAMINE-N-ACETYLTRANSFERASE-RXN)
   enzyme: arylethylamine acetylase [Homo sapiens], encoded by AANAT (Q16613)
- a linoleate-containing triacyl-sn-glycerol + N-(30-hydroxytriacontanoyl)-(6R)-6-hydroxysphingosine => ceramide E(C30:0)OH(C18:1) + a diacyl-sn-glycerol (EC 2.3.1.296; RXN-20359)
   enzyme: triglyceride:(6R)-N-(30-hydroxytriacontanoyl)-6-hydroxysphingosine linoleoyltransferase [Homo sapiens], encoded by PNPLA1 (Q8N8W4); located in membrane
- 3-oxo-(7Z)-tetradecenoyl-CoA + coenzyme A => (5Z)-dodecenoyl-CoA + acetyl-CoA (EC 2.3.1.16; RXN-17795)
   enzyme: 3-ketoacyl-CoA thiolase [Escherichia coli], encoded by fadA (b3845); inhibited by N-ethylmaleimide, tris, iodoacetamide; located in cytosol
   enzyme: acetyl-CoA C-acyltransferase [Escherichia coli], encoded by fadI (b2342); located in cytosol
- monacolin J acid + 2-dimethylbutanoyl-S-methyl-mercaptopropanoate <=> simvastatin acid + methyl-mercaptopropanoate (EC 2.3.1.-; RXN-15722)
   enzyme: monacolin J acid dimethylbutanoate transferase [Aspergillus terreus], encoded by lovD (Q9Y7D1)
- an L-1-phosphatidyl-sn-glycerol + an L-lysyl-[tRNALys] => 3-O-L-lysyl-1-O-phosphatidylglycerol + a tRNALys (EC 2.3.2.3; LYSYLTRANSFERASE-RXN)
   enzyme: phosphatidylglycerol lysyltransferase [Staphylococcus aureus subsp. aureus NCTC 8325], encoded by mprF (SAOUHSC_01359)
- acetyl-CoA + L-glutamate-5-semialdehyde => N-acetyl-L-glutamate 5-semialdehyde + coenzyme A + H+ (EC 2.3.1.271; RXN-19376)
   enzyme: L-glutamate-5-semialdehyde N-acetyltransferase [Saccharomyces cerevisiae Sigma1278b], encoded by MPR1 (E9P8D2)
- a 1-palmitoyl-2-acyl-sn-glycerol 3-phosphate + core oligosaccharide-lipid A (E. coli K-12 core type) (no GlcNAc) => a hepta-acylated core oligosaccharide lipid A (E. coli K-12 type) + a 2-acyl-sn-glycerol 3-phosphate (EC 2.3.1.251; RXN-20916)
   enzyme: Lipid A palmitoyltransferase [Escherichia coli], encoded by pagP (b0622); located in outer membrane (sensu Gram-negative Bacteria)
- 30-hydroxytriacontanoyl-CoA + sphingosine => N-(30-hydroxytriacontanoyl)-sphingosine + coenzyme A + H+ (EC 2.3.1.298; RXN-20356)
   enzyme: N-(30-hydroxytriacontanoyl)-sphingosine synthase [Homo sapiens], encoded by CERS3 (Q8IU89); located in nuclear membrane, endoplasmic reticulum, nucleus
- sinapoyl-CoA + 16-hydroxypalmitate <=> coenzyme A + 16-sinapoyloxypalmitate (EC 2.3.1.188; RXN-13728)
   enzyme: omega-hydroxypalmitate O-sinapoyl transferase, gene not recorded
   enzyme: omega-hydroxypalmitate O-feruloyl transferase [Arabidopsis thaliana], encoded by AT3G48720; located in cytosol
- a phthiodiolone + 2 tetramethylated mycocerosyl-[mycocerosic acid synthase] => a dimycocerosyl phthiodiolone + 2 holo-[mycocerosic acid synthase] (EC 2.3.1.282; RXN-17260)
   enzyme: phthiodiolone dimycocerosyl transferase [Mycobacterium marinum], encoded by papA5 (B2HIM3)
   enzyme: phthiodiolone dimycocerosyl transferase [Mycobacterium tuberculosis], encoded by papA5 (Rv2939)
- arachidonoyl-CoA + cholesterol => cholesteryl arachidonate + coenzyme A (EC 2.3.1.26; RXN-20232)
   enzyme: arachidonoyl-CoA:cholesterol O-acyltransferase [Homo sapiens], encoded by SOAT1 (P35610); located in endoplasmic reticulum membrane, endoplasmic reticulum
- L-phosphinothricin + acetyl-CoA => H+ + coenzyme A + N-acetylphosphinothricin (EC 2.3.1.183; RXN-9382)
   enzyme: phosphinothricin N-acetyltransferase [Streptomyces hygroscopicus], encoded by pat (Q57146)
- acetyl-CoA + malonyl-CoA + 2 NADPH + 4 H+ => a long-chain fatty acyl-CoA + coenzyme A + CO2 + 2 NADP+ (EC 2.3.1.86; FATTY-ACYL-COA-SYNTHASE-RXN)
   enzyme: Fatty acid synthase subunit beta [Saccharomyces cerevisiae], encoded by FAS1 (YKL182W)
   enzyme: Fatty acid synthase subunit alpha [Saccharomyces cerevisiae], encoded by FAS2 (YPL231W)
- an N-terminal L-alanyl-[S5 protein of 30S ribosome] + acetyl-CoA => an N-terminal N-acetyl-L-alanyl-[S5 protein of 30S ribosome] + coenzyme A + H+ (EC 2.3.1.267; RXN-18434)
   enzyme: ribosomal-protein-S5-alanine N-acetyltransferase [Escherichia coli], encoded by rimJ (b1066); located in cytosol
- 1-palmitoyl-sn-glycerol 3-phosphate + a myristoyl-[acp] => 1-palmitoyl-2-myristoyl phosphatidate + a soluble [acyl-carrier protein] (EC 2.3.1.51; RXN-17024)
   enzyme: acyl-[acp]:1-acyl-sn-glycerol-3-phosphate 2-O-acyltransferase [Escherichia coli], encoded by plsC (b3018); located in inner membrane (sensu Gram-negative Bacteria)
- a trans-2,3-dehydroacyl-[acp domain within a fatty acid synthase] + NADPH + H+ => an acyl-[acp domain within a fatty acid synthase] + NADP+ (EC 2.3.1.86, 2.3.1.85; RXN66-647)
   enzyme: trans-2,3-dehydroacyl-[acp] reductase [Homo sapiens], encoded by FASN (P49327); located in cytoplasm, plasma membrane (sensu Animalia), cytosol, Golgi apparatus, mitochondrion
   enzyme: trans-2,3-dehydroacyl-[acyl-carrier protein] reductase [Saccharomyces cerevisiae], encoded by FAS1 (YKL182W)
- [(R)-1-aminoethyl]phosphonate + acetyl-CoA => [(1R)-1-acetamidoethyl]phosphonate + coenzyme A + H+ (EC 2.3.1.280; RXN-17961)
   enzyme: (R)-1-aminoethylphosphonate N-acetyltransferase [Escherichia coli], encoded by phnO (b4093); located in cytosol
- a D-alanyl-[D-alanyl carrier protein] + de(cyclohexane-1-carbonyl-D-alanyl)-thiazinotrienomycin E => de(cyclohexane-1-carbonyl)-thiazinotrienomycin E + a holo [D-alanyl carrier protein] (EC 2.3.2.v; RXN-20428)
   enzyme: de(cyclohexane-1-carbonyl-D-alanyl)-thiazinotrienomycin E D-alanyltransferase [Streptomyces sp. XZQH13], encoded by astC (A0A023J9T3)
- S-adenosyl-L-methionine + an octanoyl-[acp] <=> a soluble [acyl-carrier protein] + S-methyl-5'-thioadenosine + VAI-1-2 + H+ (EC 2.3.1.184; RXN-10025)
   enzyme: acyl-homoserine-lactone synthase [Aliivibrio fischeri], encoded by ainS (Q56687)
- a palmitoyl-[acp] + sn-glycerol 3-phosphate => 1-palmitoyl-sn-glycerol 3-phosphate + a soluble [acyl-carrier protein] (EC 2.3.1.15; RXN-17018)
   enzyme: acyl-acp:sn-glycerol-3-phosphate 1-O-acyltransferase (glycerol-3-phosphate acyltransferase) [Escherichia coli], encoded by plsB (b4041); located in inner membrane (sensu Gram-negative Bacteria)
- S-adenosyl-L-methionine + a 3-oxohexanoyl-[acp] <=> a soluble [acyl-carrier protein] + S-methyl-5'-thioadenosine + VAI-1 + H+ (EC 2.3.1.184; RXN-10022)
   enzyme: Acyl-homoserine-lactone synthase [Aliivibrio fischeri], encoded by luxI (P12747)
- acetyl-CoA + an N-terminal-L-methionyl-L-seryl-[protein] => an N-terminal Nα-acetyl-L-methionyl-L-seryl-[protein] + coenzyme A + H+ (EC 2.3.1.258; RXN-17870)
   enzyme: N-terminal L-methionine Nα-acetyltransferase [Homo sapiens], encoded by NAA50 (Q9GZZ1)
- acetyl-CoA + a [histone]-L-lysine => a [histone]-N6-acetyl-L-lysine + coenzyme A + H+ (EC 2.3.1.48; HISTONE-ACETYLTRANSFERASE-RXN)
   enzyme: histone acetyltransferase [Homo sapiens], encoded by MGEA5 (O60502)
- malonyl-CoA + (6Z,9Z,12Z,15Z,18Z,21Z)-tetracosahexaenoyl-CoA + H+ => (8Z,11Z,14Z,17Z,20Z,23Z)-3-oxohexacosahexaenoyl-CoA + CO2 + coenzyme A (EC 2.3.1.199; RXN-20386)
   enzyme: 3-oxohexacosahexaenoyl-CoA synthase [Homo sapiens], encoded by ELOVL4 (Q9GZR5); located in endoplasmic reticulum, membrane
- a 1-palmitoyl-2-acyl-phosphatidylserine + core oligosaccharide-lipid A (E. coli K-12 core type) (no GlcNAc) => a hepta-acylated core oligosaccharide lipid A (E. coli K-12 type) + a 2-acyl-1-lyso-phosphatidylserine (EC 2.3.1.251; RXN-20913)
   enzyme: Lipid A palmitoyltransferase [Escherichia coli], encoded by pagP (b0622); located in outer membrane (sensu Gram-negative Bacteria)
- an arachidoyl-[acp] + coenzyme A <=> arachidoyl-CoA + a soluble [acyl-carrier protein] (EC 2.3.1.-; RXN1G-574)
   enzyme: enzyme [Mycobacterium tuberculosis], encoded by fas (P95029)
- arachidoyl-CoA + sphinganine => N-(arachidoyl)-sphinganine + coenzyme A + H+ (EC 2.3.1.M71; RXN-20370)
   enzyme: C20 dihydroceramide synthase [Homo sapiens], encoded by CERS4 (Q9HA82); located in nuclear membrane, endoplasmic reticulum membrane, endoplasmic reticulum, nucleus
- a palmitoyl-[acp] + 1-palmitoyl-sn-glycerol 3-phosphate => dipalmitoyl phosphatidate + a soluble [acyl-carrier protein] (EC 2.3.1.51; RXN0-6705)
   enzyme: acyl-[acp]:1-acyl-sn-glycerol-3-phosphate 2-O-acyltransferase [Escherichia coli], encoded by plsC (b3018); located in inner membrane (sensu Gram-negative Bacteria)
- 3 3'-(hydroxy)phthioceranyl-2'-palmitoyl(stearoyl)-2-O-sulfo-α,α-trehalose => a mycobacterial sulfolipid + 2 2'-palmitoyl/stearoyl-2-O-sulfo-α,α-trehalose (EC 2.3.1.284; RXN-17328)
   enzyme: 3'-(hydroxy)phthioceranyl-2'-palmitoyl(stearoyl)-2-O-sulfo-trehalose (hydroxy)phthioceranyltransferase [Mycobacterium tuberculosis], encoded by chp1 (Rv3822); located in inner membrane (sensu Actinobacteria)
- an L-phenylalanyl-[tRNAPhe] + an N-terminal L-lysyl-[protein] => L-phenylalanyl-L-lysyl-[protein] + a tRNAPhe + H+ (EC 2.3.2.6; RXN-17848)
   enzyme: phenylalanyl-tRNA—protein transferase [Escherichia coli], encoded by aat (b0885); located in cytosol
- a palmitoleoyl-[acp] + 1-palmitoyl-sn-glycerol 3-phosphate => 1-palmitoyl-2-palmitoleoyl-sn-glycerol 3-phosphate + a soluble [acyl-carrier protein] (EC 2.3.1.51; RXN-17012)
   enzyme: acyl-[acp]:1-acyl-sn-glycerol-3-phosphate 2-O-acyltransferase [Escherichia coli], encoded by plsC (b3018); located in inner membrane (sensu Gram-negative Bacteria)
- palmitoleoyl-CoA + (S)-methylmalonyl-CoA + NADPH + H+ => 2-methyl-octadec-2,9-dienoate + 2 coenzyme A + CO2 + NADP+ (EC 2.3.1.M8; RXN-17257)
   enzyme: 2-methyl-octadec-2,9-dienoate synthase [Mycobacterium tuberculosis], encoded by pks17 (O06585) + pks8 (O65933)
- a long-chain fatty acyl-[acyl-carrier protein] + a malonyl-[acp] + H+ => a long-chain 3-oxoacyl-[acp] + CO2 + a soluble [acyl-carrier protein] (EC 2.3.1.41; 2.3.1.41-RXN)
   enzyme: β-ketoacyl [acyl-carrier protein] synthase [Escherichia coli], encoded by fabB (b2323); located in cytosol
   enzyme: 3-oxoacyl-[acyl-carrier-protein] synthase [Saccharomyces cerevisiae], encoded by CEM1 (YER061C)
   enzyme: 3-oxoacyl-[acyl-carrier-protein] synthase, mitochondrial [Homo sapiens], encoded by OXSM (Q9NWU1); located in cytosol, mitochondrion
- an acyl-[acp domain within a fatty acid synthase] + malonyl-CoA + H+ => a 3-oxoacyl-[acp domain within a fatty acid synthase] + CO2 + coenzyme A (EC 2.3.1.85, 2.3.1.86; RXN66-648)
   enzyme: 3-oxoacyl-[acp] synthase [Homo sapiens], encoded by FASN (P49327); located in cytoplasm, plasma membrane (sensu Animalia), cytosol, Golgi apparatus, mitochondrion
   enzyme: 3-oxo-acyl-[acyl-carrier protein] synthase [Saccharomyces cerevisiae], encoded by FAS2 (YPL231W)
- stearoyl-[mycocerosic acid synthase] + 4 (S)-methylmalonyl-CoA + 8 NADPH + 12 H+ => C30-mycocerosyl-[mycocerosic acid synthase] + 4 coenzyme A + 4 CO2 + 8 NADP+ + 4 H2O (EC 2.3.1.111; RXN-17184)
   enzyme: C30-mycocerosate synthase [Mycobacterium bovis], encoded by mas (BQ2027_MB2965C)
- a myristoyl-[acp] + 1-myristoyl-sn-glycerol 3-phosphate => 1,2-dimyristoyl-sn-glycerol 3-phosphate + a soluble [acyl-carrier protein] (EC 2.3.1.51; RXN-17022)
   enzyme: acyl-[acp]:1-acyl-sn-glycerol-3-phosphate 2-O-acyltransferase [Escherichia coli], encoded by plsC (b3018); located in inner membrane (sensu Gram-negative Bacteria)
- a 3-oxoacyl-[acp domain within a fatty acid synthase] + NADPH + H+ => a (3R)-3-hydroxyacyl-[acp domain within a fatty acid synthase] + NADP+ (EC 2.3.1.85, 2.3.1.86; RXN66-645)
   enzyme: 3-oxoacyl-[acyl-carrier protein] reductase [Saccharomyces cerevisiae], encoded by FAS2 (YPL231W)
   enzyme: 3-oxoacyl-[acp] reductase [Homo sapiens], encoded by FASN (P49327); located in cytoplasm, plasma membrane (sensu Animalia), cytosol, Golgi apparatus, mitochondrion
- arachidoyl-CoA + 1-dodecanol <=> dodecyl icosanoate + coenzyme A (EC 2.3.1.75; RXN-9356)
   enzyme: arachidoyl-CoA:1-dodecanol O-acyltransferase [Acinetobacter sp. ADP1], encoded by atfA (ACIAD0832)
   enzyme: arachidoyl-CoA:1-dodecanol O-acyltransferase [Petunia x hybrida], encoded by WS1 (A3QME3)
- acetyl-CoA + an N-terminal L-alanyl-[S18 protein of 30S ribosome] => an N-terminal N-acetyl-L-alanyl-[S18 protein of 30S ribosome] + coenzyme A + H+ (EC 2.3.1.266; 2.3.1.128-RXN)
   enzyme: ribosomal-protein-S18-alanine N-acetyltransferase [Escherichia coli], encoded by rimI (b4373); located in cytosol
- acetyl-CoA + an N-terminal-L-seryl-[histone H2A] => an N-terminal Nα-acetyl-L-seryl-[histone H2A] + coenzyme A + H+ (EC 2.3.1.257; RXN-17865)
   enzyme: [histone 2A] N-terminal L-serine Nα-acetyltransferase [Homo sapiens], encoded by NAA40 (Q86UY6)
- a heptodecanoyl-[acp] + malonyl-CoA + H+ + a reduced unknown electron carrier => 1-octadecene + 2 CO2 + a soluble [acyl-carrier protein] + coenzyme A + an oxidized unknown electron carrier (EC 2.3.1.-; RXN-13259)
   enzyme: enzyme [Synechococcus sp. PCC 7002], encoded by ols (B1XKC6)
- a long-chain acyl-[(phenol)carboxyphthiodiolenone synthase] + 3 malonyl-CoA + 2 (S)-methylmalonyl-CoA + 5 NADPH + 10 H+ => a carboxyphthiodiolenone-[(phenol)carboxyphthiodiolenone synthase] + 5 NADP+ + 2 H2O + 5 CO2 + 5 coenzyme A (EC 2.3.1.292; RXN-17272)
   enzyme: phthiodiolenone synthase [Mycobacterium bovis], encoded by ppsE (BQ2027_MB2960) + ppsD (BQ2027_MB2959) + ppsC (BQ2027_MB2958) + ppsB (BQ2027_MB2957) + ppsA (BQ2027_MB2956)
- S-adenosyl-L-methionine + a 3-oxododecanoyl-[acp] <=> a soluble [acyl-carrier protein] + S-methyl-5'-thioadenosine + PAI-1 + H+ (EC 2.3.1.184; RXN-10023)
   enzyme: Acyl-homoserine-lactone synthase [Pseudomonas aeruginosa], encoded by lasI (PA1432)
- a 3-oxodecanoyl-[acp] + glycerone phosphate => 2-oxo-3-(phosphooxy)propyl 3-oxodecanoate + a soluble [acyl-carrier protein] (EC 2.3.1.277; RXN1UA-47)
   enzyme: 2-oxo-3-(phosphooxy)propyl 3-oxoalkanoate synthase [Streptomyces coelicolor], encoded by scbA (SCO6266)
- a cis-vaccenoyl-[acp] + sn-glycerol 3-phosphate => 1-cis-vaccenoyl-sn-glycerol-3-phosphate + a soluble [acyl-carrier protein] (EC 2.3.1.15; RXN-17016)
   enzyme: acyl-acp:sn-glycerol-3-phosphate 1-O-acyltransferase (glycerol-3-phosphate acyltransferase) [Escherichia coli], encoded by plsB (b4041); located in inner membrane (sensu Gram-negative Bacteria)
- an ultra-long-chain mono-unsaturated acyl-[acp] + a malonyl-[acp] + H+ => an ultra-long-chain mono-unsaturated 3-oxo-fatty acyl-[acp] + a soluble [acyl-carrier protein] + CO2 (EC 2.3.1.293; RXN-19846)
   enzyme: 3-oxoacyl-[acyl-carrier-protein] synthase 1 [Mycobacterium tuberculosis], encoded by kasA (Rv2245)
- a palmitoyl-[acp] + 1-stearoyl-sn-glycerol 3-phosphate => 1-stearoyl-2-palmitoyl-sn-glycerol 3-phosphate + a soluble [acyl-carrier protein] (EC 2.3.1.51; RXN-16025)
   enzyme: 1-acylglycerol-3-phosphate O-acyltransferase [Synechocystis sp. PCC 6803], encoded by sll1848 (P74498)
- an acyl-[acyl-carrier protein] + a 2-acyl-1-lyso-phosphatidylethanolamine <=> a soluble [acyl-carrier protein] + an L-1-phosphatidylethanolamine (EC 2.3.1.40; ACYLGPEACYLTRANS-RXN)
   enzyme: 2-acylglycerophosphoethanolamine acyltransferase [Escherichia coli], encoded by aas (b2836); cofactors: Mg2+; inhibited by Li+
- (E)-4-coumaroyl-CoA + an anthocyanidin-3-O-β-D-glucoside => coenzyme A + an anthocyanidin-3-O-[6-O-(hydroxycinnamoyl)-β-D-glucoside] (EC 2.3.1.215; RXN-13959)
   enzyme: anthocyanidin 3-O-glucoside 6''-O-acyltransferase [Perilla frutescens], encoded by AT208 (Q9MBC1)
- a palmitoleoyl-[acp] + 1-cis-vaccenoyl-sn-glycerol-3-phosphate => 1-cis-vaccenoyl-2-palmitoleoyl-sn-glycerol-3-phosphate + a soluble [acyl-carrier protein] (EC 2.3.1.51; RXN-17013)
   enzyme: acyl-[acp]:1-acyl-sn-glycerol-3-phosphate 2-O-acyltransferase [Escherichia coli], encoded by plsC (b3018); located in inner membrane (sensu Gram-negative Bacteria)
- an N-hydroxy-arylamine + acetyl-CoA => an N-acetoxyarylamine + coenzyme A (EC 2.3.1.118; 2.3.1.118-RXN)
   enzyme: N-hydroxyarylamine O-acetyltransferase [Escherichia coli], encoded by nhoA (b1463); located in cytosol
- 13-[O(2')-β-D-glucopyranosyl-β-D-glucopyranosyloxy]docosanoate O(6'')-acetate + acetyl-CoA <=> 13-sophorosyloxydocosanoate 6',6''-diacetate + coenzyme A (EC 2.3.1.-; DIGLUCOACETYL-DOCOSANOATE-ACETYL-RXN)
   enzyme: acetyl-CoA:13-[O(2')-β-D-glucopyranosyl-β-D-glucopyranosyloxy]docosanoate O(6'')-acetate acetyltransferase, gene not recorded (protein acetyl-CoA:sophorosyloxyfatty acid acetyltransferase)
- an arachidoyl-[(phenol)carboxyphthiodiolenone synthase] + 3 malonyl-CoA + 2 (S)-methylmalonyl-CoA + 5 NADPH + 10 H+ => a C32-carboxyphthiodiolenone-[(phenol)carboxyphthiodiolenone synthase] + 5 coenzyme A + 5 CO2 + 2 H2O + 5 NADP+ (EC 2.3.1.292; RXN-17224)
   enzyme: C31-phthiodiolenone synthase [Mycobacterium bovis], encoded by ppsE (BQ2027_MB2960) + ppsD (BQ2027_MB2959) + ppsC (BQ2027_MB2958) + ppsB (BQ2027_MB2957) + ppsA (BQ2027_MB2956)
- isovaleryl-CoA + an [apo BCAA dehydrogenase E2 protein] N6-dihydrolipoyl-L-lysine <=> a [apo BCAA dehydrogenase E2 protein] N6-S-[3-methylbutanoyl]dihydrolipoyl-L-lysine + coenzyme A (EC 2.3.1.168; ISOVALERYLCOA-DHLIPOAMIDE-RXN)
   enzyme: dihydrolipoyllysine-residue (3-methylbutanoyl)transferase [Homo sapiens], encoded by DLD (P09622); located in mitochondrial lumen
   enzyme: dihydrolipoyllysine-residue (3-methylbutanoyl)transferase [Homo sapiens], encoded by BCKDHB (P21953), BCKDHA (P12694), DBT (P11182)
   enzyme: dihydrolipoyllysine-residue (3-methylbutanoyl)transferase [Bacillus subtilis], encoded by bfmBAB (BSU24040), bfmBAA (BSU24050), bfmBB (BSU24030), pdhD (BSU14610)
- a 5-L-glutamyl-[peptide] + an amino acid => an α-(5-L-glutamyl)-amino acid + a peptide + 2 H+ (EC 2.3.2.2; GAMMA-GLUTAMYLTRANSFERASE-RXN)
   enzyme: γ-glutamyltranspeptidase, gene not recorded (protein glutathione hydrolase, large subunit + glutathione hydrolase, small subunit)
   enzyme: γ-glutamyltransferase [Saccharomyces cerevisiae], encoded by ECM38 (YLR299W); located in vacuolar membrane, storage vacuole
- a (3R)-3-hydroxyacyl-[acp domain within a fatty acid synthase] => a trans-2,3-dehydroacyl-[acp domain within a fatty acid synthase] + H2O (EC 2.3.1.85, 2.3.1.86; RXN66-646)
   enzyme: (3R)-3-hydroxyacyl-[acyl-carrier protein] dehydratase [Saccharomyces cerevisiae], encoded by FAS1 (YKL182W)
   enzyme: (R)-3-hydroxyhexanoyl-[acp] dehydratase [Homo sapiens], encoded by FASN (P49327); located in cytoplasm, plasma membrane (sensu Animalia), cytosol, Golgi apparatus, mitochondrion
- lignoceroyl-CoA + phytosphingosine => N-(lignoceroyl)-phytosphingosine + coenzyme A + H+ (EC 2.3.1.297; RXN-20399)
   enzyme: N-(tetracosanoyl)phytosphingosine [Arabidopsis thaliana], encoded by LOH1 (At3g25540), LOH3 (At1g13580)
- acetyl-CoA + an N-terminal L-methionyl-L-lysyl-[protein] => an N-terminal Nα-acetyl-L-methionyl-L-lysyl-[protein] + coenzyme A + H+ (EC 2.3.1.258; RXN-17867)
   enzyme: N-terminal L-methionine Nα-acetyltransferase [Homo sapiens], encoded by NAA50 (Q9GZZ1)
- a 7-methyl-3-oxooctanoyl-[acp] + glycerone phosphate => 2-oxo-3-(phosphooxy)propyl 7-methyl-3-oxooctanoate + a soluble [acyl-carrier protein] (EC 2.3.1.277; RXN-18639)
   enzyme: 2-oxo-3-(phosphooxy)propyl 3-oxoalkanoate synthase [Streptomyces virginiae], encoded by barX (O24738)
- acetyl-CoA + an N-terminal-L-seryl-[histone H4] => an N-terminal Nα-acetyl-L-seryl-[histone H4] + coenzyme A + H+ (EC 2.3.1.257; RXN-17866)
   enzyme: [histone 4] N-terminal L-serine Nα-acetyltransferase [Homo sapiens], encoded by NAA40 (Q86UY6)
- malonyl-CoA + (15Z)-tetracosenoyl-CoA + H+ => (17Z)-3-oxohexacosenoyl-CoA + CO2 + coenzyme A (EC 2.3.1.199; RXN-20383)
   enzyme: (17Z)-3-oxohexacosenoyl-CoA synthase [Homo sapiens], encoded by ELOVL4 (Q9GZR5); located in endoplasmic reticulum, membrane
- a palmitoleoyl-[acp] + 1-myristoyl-sn-glycerol 3-phosphate => 1-myristoyl-2-palmitoleoyl-sn-glycerol 3-phosphate + a soluble [acyl-carrier protein] (EC 2.3.1.51; RXN-17020)
   enzyme: acyl-[acp]:1-acyl-sn-glycerol-3-phosphate 2-O-acyltransferase [Escherichia coli], encoded by plsC (b3018); located in inner membrane (sensu Gram-negative Bacteria)
- S-adenosyl-L-methionine + a butanoyl-[acp] <=> a soluble [acyl-carrier protein] + S-methyl-5'-thioadenosine + PAI-1-2 + H+ (EC 2.3.1.184; RXN-10024)
   enzyme: Acyl-homoserine-lactone synthase [Pseudomonas aeruginosa], encoded by rhlI (PA3476)
- palmitoyl-CoA + sphinganine => N-(palmitoyl)-sphinganine + coenzyme A + H+ (EC 2.3.1.291; RXN-20367)
   enzyme: C16 dihydroceramide synthase [Homo sapiens], encoded by CERS6 (Q6ZMG9); located in nuclear membrane, endoplasmic reticulum membrane, endoplasmic reticulum, nucleus
   enzyme: sphinganine N-palmitoyltransferase [Arabidopsis thaliana], encoded by LOH2 (At3g19260)
   enzyme: C16 dihydroceramide synthase [Homo sapiens], encoded by CERS5 (Q8N5B7); inhibited by fumonisin B1; located in nuclear membrane, endoplasmic reticulum membrane, endoplasmic reticulum, nucleus
